Relations of Homo sapiens ZNF560 in Comparative Toxicogenomics Database, through Pathway Commons

ZNF560 is affected by 4,4'-sulfonyldiphenol [PMID 31601247]; Arsenic [PMID 25304211]; aflatoxin B1 [PMID 27153756]; all-trans-retinoic acid [PMID 33167477]; aristolochic acid A [PMID 33212167]; arsenite(3-) [PMID 23974009]; benzo[a]pyrene [PMID 27901495].